benzoate fermentation (to acetate and cyclohexane carboxylate) (MetaCyc pathway; reactions matched in BKMS-react)

1. cyclohex-1-ene-1-carbonyl-CoA + oxidized electron-transfer flavoprotein + H+ = cyclohex-1,5-diene-1-carbonyl-CoA + reduced electron-transfer flavoprotein
   enzyme: cyclohex-1-ene-1-carbonyl-CoA dehydrogenase (EC 1.3.8.10)
   note: natural substrates, generic, protein
   ids: MetaCyc R265-RXN
2. cyclohexane-1-carbonyl-CoA + oxidized electron-transfer flavoprotein + H+ = cyclohex-1-ene-1-carbonyl-CoA + reduced electron-transfer flavoprotein
   enzyme: cyclohexane-1-carbonyl-CoA dehydrogenase (electron-transfer flavoprotein) (EC 1.3.8.11)
   note: natural substrates, generic, protein
   ids: MetaCyc R282-RXN
3. cyclohexane-1-carbonyl-CoA + H2O = cyclohexane-1-carboxylate + coenzyme A + H+
   enzyme:  (EC 3.1.2)
   note: natural substrates
   ids: MetaCyc RXN-15010
Gene names in square brackets are Swiss-Prot proteins with that EC number.